Peroxisomal reactions involved in jasmonic acid biosynthesis
Role of Peroxisomal β-Oxidation in the Production of Plant Signaling Compounds. Abraham JK Koo, et al. Plant Signal Behav. 2007 Jan-Feb;2(1):20-22. PMC2633891, F1

Peroxisomal reactions involved in jasmonic acid biosynthesis. The initial plastid-localized reactions that transform linolenic acid to 12-oxo-phytodienoic acid (OPDA) are not shown. Transport of OPDA into peroxisomes involves the PXA1 ATP-binding cassette transporter (also known as CTS1 and PED3), but may also occur by a passive route (dotted arrow). OPDA reductase (OPR3) converts OPDA to 3-oxo-2(2′[Z]-pentenyl)-cyclopentane-1-octanoic acid (OPC-8:0). Following activation of OPC-8:0 to its CoA derivative by OPCL1, three cycles of β-oxidation shorten the carboxyl side chain to yield JA. The three core enzymes in the β-oxidation cascade are acyl-CoA oxidase (ACX), multifunctional protein (MFP), and 3-ketoacyl-CoA thiolase (KAT). A thioesterase is presumably required to release JA from JA-CoA. Mutations that disrupt various steps in the pathway are indicated by lowercase italicized letters.

Possible Homo sapiens genes, matched automatically to the figure's text: ABCD1
